Triasulfuron: biotransformation pathway (enviPath, EAWAG-SOIL)

Triasulfuron (as CGA131036) degraded to three major metabolites, namely CGA150829, CGA195660 and SYN546702. Maximum levels were 26.7% AR (triazinyl label, 120 DAT), 10.8% AR (phenyl label, 14 DAT) and 12.5% AR (triazinyl label, 120 DAT), respectively. A number of minor metabolites were present at levels of <5% AR. Mineralisation to carbon dioxide was also an end point of metabolism with levels reaching 8.9 to 12.8% by the end of the incubation period. Metabolic transformations of triasulfuron include: - O-demethylation and oxidative demethylation of the triazine ring to CGA195660 followed by ring opening of the triazine ring yielding SYN546702, - Cleavage of the sulphonyl urea bridge yielding CGA150829 and CGA161149. Ultimately triasulfuron and/or its metabolites were assimilated into unextracted residue with a degree of transformation to volatiles.